# D-glycerate:NADP+ 2-oxidoreductase
KEGG reaction R01392

Equation:
D-Glycerate + NADP+ <=> Hydroxypyruvate + NADPH + H+

Compounds:
NADPH (C00005, C21H30N7O17P3)
NADP+ (C00006, C21H29N7O17P3)
H+ (C00080, H)
Hydroxypyruvate (C00168, C3H4O4)
D-Glycerate (C00258, C3H6O4)

Substrate-product pairs:
NADPH / NADP+ (RC00001)
Hydroxypyruvate / D-Glycerate (RC00031)

Pathways:
Glycine, serine and threonine metabolism (map00260)
Glyoxylate and dicarboxylate metabolism (map00630)
Metabolic pathways (map01100)
Biosynthesis of secondary metabolites (map01110)
Carbon metabolism (map01200)

Modules:
Photorespiration (M00532)

Enzymes:
glyoxylate reductase (NADP+) (EC 1.1.1.79)
hydroxypyruvate reductase (EC 1.1.1.81)

Orthologs:
glyoxylate/hydroxypyruvate reductase (GRHPR, K00049): human GRHPR
glyoxylate/hydroxypyruvate/2-ketogluconate reductase (ghrB, K00090): E. coli ghrB
glyoxylate/hydroxypyruvate reductase (ghrA, K12972): E. coli ghrA
glyoxylate/hydroxypyruvate reductase (HPR2_3, K15919): Arabidopsis HPR3, AT1G79870
glyoxylate/succinic semialdehyde reductase (GLYR, K18121): Arabidopsis GLYR2, GLYR1
hydroxypyruvate reductase (K22982)

Comment:
NAD+ (see R01388)

Cross-references:
RHEA: 18660
